Organism: Homo sapiens

Regulation collected from pathway and interaction resources:
1. Binding partners, no direction known: DDIT3 [DIP, HINT, IntAct, Lit-BM-17; PMID 18330356, 20562859, 33961781]; DDIT3 [DIP, HINT, IntAct, Lit-BM-17; PMID 18330356, 20562859, 33961781]

Intercellular roles and location: intracellular

Target: TEDC1
Identifier: Q86SX3
Protein name: Tubulin epsilon and delta complex protein 1